Hp: innate immunity interactions
Curated in InnateDB. Organism: Mus musculus.

Hp interacts with Cebpd (physical association; Hp dna). chromatin immunoprecipitation array, macrophage, bone marrow, PMID 19270711
Hp interacts with Gps2 (physical association). chromatin immunoprecipitation assay, macrophage, bone marrow, PMID 21331046